mitogen-activated protein kinase kinase 4
Class: enzyme
Family: STE7 family
Genes: human MAP2K4; mouse Map2k4; rat Map2k4

Ligands:
MEK inhibitor I (inhibitor, inhibition; pIC50 6.0; human; PMID 15006386)
compound 11 [PMID: 26431428] (inhibitor, inhibition; pIC50 5.3; human; PMID 9353380)
compound 39 [PMID: 40643363] (inhibitor, inhibition, selective; pIC50 7.1; human; PMID 40643363)
darizmetinib (inhibitor, inhibition; pIC50 6.3; human)
staurosporine (inhibitor, inhibition; pIC50 9.0; human; PMID 12166950)